# VCP
Type: protein
Organism: Homo sapiens
Identifier: P55072
Protein name: Transitional endoplasmic reticulum ATPase

Targets:
- VCP up-regulates the activity of DERL1 by binding. PMID 15215856
- VCP up-regulates the activity of NGLY1 by binding. PMID 15362974
- VCP up-regulates the activity of NPLOC4 by binding. PMID 20442859
- VCP up-regulates the activity of UFD1 by binding. PMID 20442859
- VCP down-regulates the activity of AURKA by binding. PMID 23649807
- VCP is a component of RQC complex (complex). PMID 28528489
- VCP destabilizes DDX58 by ubiquitination at Lys181. PMID 26471729